Organism: Azotobacter vinelandii (strain DJ / ATCC BAA-1303)

Sub-pathway: isopentenyl diphosphate from 1-deoxy-D-xylulose 5-phosphate
Step 4 of 6: 2-C-methyl-D-erythritol 2,4-cyclodiphosphate synthase, gene ispF (Avin_38730), UniProt C1DSS0, EC 4.6.1.12
  4-CDP-2-C-methyl-D-erythritol 2-phosphate = 2-C-methyl-D-erythritol 2,4-cyclic diphosphate + CMP [RHEA:23864]
  Cofactors: a divalent metal cation
  Evidence for the pathway: by sequence model
Step 5 of 6: 4-hydroxy-3-methylbut-2-en-1-yl diphosphate synthase (flavodoxin), gene ispG (Avin_40290), UniProt C1DE57, EC 1.17.7.3
  (2E)-4-hydroxy-3-methylbut-2-enyl diphosphate + oxidized [flavodoxin] + H2O + 2 H(+) = 2-C-methyl-D-erythritol 2,4-cyclic diphosphate + reduced [flavodoxin] [RHEA:43604]
  Cofactors: [4Fe-4S] cluster
  Function: Converts 2C-methyl-D-erythritol 2,4-cyclodiphosphate (ME-2,4cPP) into 1-hydroxy-2-methyl-2-(E)-butenyl 4-diphosphate.
  Evidence for the pathway: by sequence model
Step 6 of 6: 4-hydroxy-3-methylbut-2-enyl diphosphate reductase, gene ispH (Avin_11810), UniProt C1DPH8, EC 1.17.7.4
  isopentenyl diphosphate + 2 oxidized [2Fe-2S]-[ferredoxin] + H2O = (2E)-4-hydroxy-3-methylbut-2-enyl diphosphate + 2 reduced [2Fe-2S]-[ferredoxin] + 2 H(+) [RHEA:24488]
  dimethylallyl diphosphate + 2 oxidized [2Fe-2S]-[ferredoxin] + H2O = (2E)-4-hydroxy-3-methylbut-2-enyl diphosphate + 2 reduced [2Fe-2S]-[ferredoxin] + 2 H(+) [RHEA:24825]
  Cofactors: [4Fe-4S] cluster
  Evidence for the pathway: by sequence model

Pathway: isopentenyl diphosphate biosynthesis via DXP pathway (isoprenoid biosynthesis) in Azotobacter vinelandii (strain DJ / ATCC BAA-1303).
